4-cymene
organism not stated, Comparative Toxicogenomics Database, MeSH C007210

4-cymene binds to protein:
- CYP2B6 (PMID 29723517)
